Reactions and enzymes of one metabolic pathway (part 7 of 11)
- 4-hydroxybenzoate 3-monooxygenase (EC 1.14.13.2); 4-hydroxybenzoate 3-monooxygenase [NAD(P)H] (EC 1.14.13.33): 4-hydroxybenzoate + NADPH + H+ + O2 = 3,4-dihydroxybenzoate + NADP+ + H2O
   note: NADH (ec 1.14.13.33, see R1296); natural substrates
   ids: KEGG R01298; MetaCyc 1.14.13.33-RXN,4-HYDROXYBENZOATE-3-MONOOXYGENASE-RXN; BRENDA BR36759
- 4-hydroxybenzoate 3-monooxygenase (EC 1.14.13.2); 4-hydroxybenzoate 3-monooxygenase [NAD(P)H] (EC 1.14.13.33); 4-methoxybenzoate monooxygenase (O-demethylating) (EC 1.14.99.15): 4-hydroxybenzoate + NADH + H+ + O2 = 3,4-dihydroxybenzoate + NAD+ + H2O
   note: NADPH (see R01298); natural substrates
   ids: KEGG R01296; MetaCyc 1.14.13.33-RXN_WOP; BRENDA BR40422_WOP
- 4-hydroxybenzoate-CoA ligase (EC 6.2.1.27) [Arabidopsis thaliana 4CLL6]: ATP + 4-hydroxybenzoate + CoA = AMP + diphosphate + 4-hydroxybenzoyl-CoA
   note: natural substrates
   ids: KEGG R01300; MetaCyc 4-HYDROXYBENZOATE--COA-LIGASE-RXN; SABIO-RK 1515; BRENDA BR48381
- phenyl-phosphate phosphatase/carboxylase (EC 4.1.1.123); 4-hydroxybenzoate decarboxylase (EC 4.1.1.61) [Bacillus subtilis subsp. subtilis str. 168 bsdC]: 4-hydroxybenzoate + phosphate = phenyl phosphate + CO2 + H2O
   note: natural substrates
   ids: KEGG R05603; MetaCyc PHENYLPCARB-RXN; BRENDA BR53478
- 4-hydroxybenzoate 1-hydroxylase (EC 1.14.13.64): 4-hydroxybenzoate + NADPH + H+ + O2 = hydroquinone + NADP+ + H2O + CO2
   note: NADH (see R01297); natural substrates
   ids: KEGG R01299; MetaCyc 1.14.13.64-RXN; BRENDA BR662
- 6-hydroxynicotinate 3-monooxygenase (EC 1.14.13.114); 4-hydroxybenzoate 1-hydroxylase (EC 1.14.13.64): 4-hydroxybenzoate + NADH + H+ + O2 = hydroquinone + NAD+ + H2O + CO2
   note: NADPH (see R01299); natural substrates
   ids: KEGG R01297; MetaCyc 1.14.13.64-RXN_WOP; BRENDA BR662_WOP
- aminobutyraldehyde dehydrogenase (EC 1.2.1.19) [Homo sapiens ALDH1A1, ALDH9A1, ALDH2; Mus musculus Aldh1a1, Aldh9a1, Aldh2; Escherichia coli K-12 patD, puuC; Arabidopsis thaliana ALDH10A8, ALDH10A9]; glycolaldehyde dehydrogenase (EC 1.2.1.21) [Escherichia coli K-12 aldA]; lactaldehyde dehydrogenase (EC 1.2.1.22) [Escherichia coli K-12 aldA]; succinate-semialdehyde dehydrogenase (NAD+) (EC 1.2.1.24) [Homo sapiens ALDH2, ALDH5A1; Mus musculus Aldh2, Aldh5a1; Escherichia coli K-12 puuC; Arabidopsis thaliana ALDH5F1]; aldehyde dehydrogenase (NAD+) (EC 1.2.1.3) [Homo sapiens ALDH1A1, ALDH1B1, ALDH3A2, ALDH3B2, ALDH7A1, ALDH9A1, ALDH2; Mus musculus Aldh1a1, Aldh1a7, Aldh1b1, Aldh3a2, Aldh3b2, Aldh3b3, Aldh7a1, Aldh9a1, Aldh2; Saccharomyces cerevisiae S288C ALD2, ALD3, HFD1; Arabidopsis thaliana ALDH22A1, ALDH2B4, ALDH2B7, ALDH2C4, ALDH3F1, ALDH3H1, ALDH3I1, ALDH7B4; Bacillus subtilis subsp. subtilis str. 168 ywdH, aldX, dhaS, aldY]; aminomuconate-semialdehyde dehydrogenase (EC 1.2.1.32) [Homo sapiens ALDH8A1; Mus musculus Aldh8a1]; aldehyde dehydrogenase (NADP+) (EC 1.2.1.4) [Saccharomyces cerevisiae S288C ALD5, ALD6; Escherichia coli K-12 aldB]; formaldehyde dehydrogenase (EC 1.2.1.46) [Homo sapiens ALDH9A1, ALDH2; Mus musculus Aldh9a1, Aldh2; Bacillus subtilis subsp. subtilis str. 168 yycR]; aldehyde dehydrogenase [NAD(P)+] (EC 1.2.1.5) [Homo sapiens ALDH3A1, ALDH3B1; Mus musculus Aldh3a1, Aldh3b1; Saccharomyces cerevisiae S288C ALD4]; salicylaldehyde dehydrogenase (EC 1.2.1.65); L-glutamate gamma-semialdehyde dehydrogenase (EC 1.2.1.88) [Homo sapiens ALDH4A1; Mus musculus Aldh4a1; Saccharomyces cerevisiae S288C PUT2; Escherichia coli K-12 putA; Arabidopsis thaliana ALDH12A1; Bacillus subtilis subsp. subtilis str. 168 putC, rocA]: formaldehyde + NAD+ + H2O = formate + NADH + H+
   note: natural substrates
   ids: KEGG R00604; MetaCyc FORMALDEHYDE-DEHYDROGENASE-RXN; SABIO-RK 996; BRENDA BR29406
- formaldehyde dismutase (EC 1.2.98.1): 2 formaldehyde + H2O = formate + methanol
   note: natural substrates
   ids: KEGG R00614; MetaCyc RXN-11453; BRENDA BR36794
- 5,6,7,8-tetrahydromethanopterin hydro-lyase (EC 4.2.1.147): 5,6,7,8-tetrahydromethanopterin + formaldehyde = 5,10-methylenetetrahydromethanopterin + H2O
   note: natural substrates
   ids: KEGG R08058; MetaCyc RXN-2882; SABIO-RK 12954; BRENDA BR51000
- (S)-2-hydroxy-acid oxidase (EC 1.1.3.15) [Homo sapiens HAO1, HAO2; Mus musculus Hao1, Hao2; Arabidopsis thaliana GLO1, GLO2, GLO5, GLO4, GLO3]; glycolate dehydrogenase (EC 1.1.99.14) [Escherichia coli K-12 glcD, glcE, glcF; Bacillus subtilis subsp. subtilis str. 168 glcD, glcF]: glycolate + acceptor = glyoxylate + reduced acceptor
   note: natural substrates
   ids: KEGG R00476; MetaCyc GLYCOLATEDEHYDRO-RXN; SABIO-RK 908; BRENDA BR33706
- 2-furoyl-CoA dehydrogenase (EC 1.3.99.8): 2-furoyl-CoA + H2O + acceptor = S-(5-hydroxy-2-furoyl)-CoA + reduced acceptor
   note: possibly intermediate; natural substrates, generic
   ids: KEGG R02987; MetaCyc 2-FUROYL-COA-DEHYDROGENASE-RXN; BRENDA BR36857
- methylglutamate dehydrogenase (EC 1.5.99.5): N-methyl-L-glutamate + acceptor + H2O = L-glutamate + formaldehyde + reduced acceptor
   note: natural substrates, generic
   ids: KEGG R00609; MetaCyc METHYLGUTAMATE-DEHYDROGENASE-RXN; BRENDA BR40352
- glutaryl-CoA dehydrogenase (acceptor) (EC 1.3.99.32): glutaryl-CoA + acceptor = (E)-glutaconyl-CoA + reduced acceptor
   note: natural substrates, generic
   ids: KEGG R05579; MetaCyc RXN-12957; BRENDA BR49633
- 4-pyridoxic acid dehydrogenase (EC 1.1.99.42): 4-pyridoxate + acceptor = 5-formyl-3-hydroxy-2-methylpyridine-4-carboxylate + reduced acceptor
   note: 4-pyridoxate dehydrogenase; natural substrates, generic
   ids: KEGG R02993; MetaCyc RXN-8757; BRENDA BR52386
- cis-1,2-dihydro-1,2-dihydroxynaphthalene dehydrogenase (EC 1.3.1.29): (1R,2S)-1,2-dihydronaphthalene-1,2-diol + NAD+ = naphthalene-1,2-diol + NADH + H+
   note: natural substrates
   ids: KEGG R04115; MetaCyc 1.3.1.29-RXN; BRENDA BR36810
- no enzyme assigned;  (EC 2.5.1): 2,5-Dichlorohydroquinone + 2 Glutathione <=> Chlorohydroquinone + Glutathione disulfide + Hydrochloric acid
   note: 2,5-dichlorohydroquinone reductive dehalogenase; LinD; natural substrates
   ids: KEGG R05269; MetaCyc LIND-RXN
- adenylyl-sulfate reductase (thioredoxin) (EC 1.8.4.10) [Bacillus subtilis subsp. subtilis str. 168 cysH, cysH1]; adenylyl-sulfate reductase (glutathione) (EC 1.8.4.9) [Arabidopsis thaliana APR1, APR2, APR3]; adenylyl-sulfate reductase (EC 1.8.99.2): AMP + sulfite + glutathione disulfide = adenylyl sulfate + 2 glutathione
   note: natural substrates
   ids: KEGG R05717; MetaCyc 1.8.4.9-RXN; SABIO-RK 5311; BRENDA BR29461
- sulfite oxidase (EC 1.8.3.1) [Homo sapiens SUOX; Mus musculus Suox; Arabidopsis thaliana SOX]: sulfite + O2 + H2O = sulfate + H2O2
   note: natural substrates
   ids: KEGG R00533; MetaCyc SULFITE-OXIDASE-RXN; BRENDA BR36932
- adenylyl-sulfate reductase (EC 1.8.99.2): AMP + Sulfite + FAD <=> Adenylyl sulfate + FADH2
   note: natural substrates
   ids: KEGG R08553
- aspartate transaminase (EC 2.6.1.1) [Homo sapiens GOT1L1, GOT1, GOT2; Mus musculus Got1l1, Got1, Got2; Saccharomyces cerevisiae S288C AAT2, AAT1; Escherichia coli K-12 aspC; Arabidopsis thaliana ASP1, ASP2, ASP3, ASP4, ASP5, PAT; Bacillus subtilis subsp. subtilis str. 168 aspB, yhdR]; alanine-oxo-acid transaminase (EC 2.6.1.12); alanine transaminase (EC 2.6.1.2) [Homo sapiens GPT, GPT2; Mus musculus Gpt, Gpt2; Saccharomyces cerevisiae S288C ALT1; Escherichia coli K-12 alaA, alaC; Arabidopsis thaliana ALAAT1, ALAAT2, GGAT1, GGAT2]; 2-aminoethylphosphonate-pyruvate transaminase (EC 2.6.1.37); 2-aminoadipate transaminase (EC 2.6.1.39) [Homo sapiens AADAT; Mus musculus Aadat; Saccharomyces cerevisiae S288C ARO8]; glycine transaminase (EC 2.6.1.4) [Homo sapiens AADAT; Mus musculus Aadat; Arabidopsis thaliana GGAT1, GGAT2]; branched-chain-amino-acid transaminase (EC 2.6.1.42) [Homo sapiens BCAT1, BCAT2; Mus musculus Bcat1, Bcat2; Saccharomyces cerevisiae S288C BAT1, BAT2; Escherichia coli K-12 ilvE; Arabidopsis thaliana BCAT1, BCAT2, BCAT3, BCAT5, BCAT6; Bacillus subtilis subsp. subtilis str. 168 ilvE, ilvK]; tyrosine transaminase (EC 2.6.1.5) [Homo sapiens TAT; Mus musculus Tat; Arabidopsis thaliana ISS1, TAT]; glutamate-prephenate aminotransferase (EC 2.6.1.79) [Arabidopsis thaliana PAT]: L-alanine + 2-oxoglutarate = pyruvate + L-glutamate
   note: natural substrates
   ids: KEGG R00258; MetaCyc ALANINE-AMINOTRANSFERASE-RXN,RXN-13698; SABIO-RK 763; BRENDA BR47397
- phosphoenolpyruvate mutase (EC 5.4.2.9): phosphoenolpyruvate = 3-phosphonopyruvate
   note: natural substrates
   ids: KEGG R00661; MetaCyc PHOSPHOENOLPYRUVATE-MUTASE-RXN; BRENDA BR48374
- 2-aminophenol 1,6-dioxygenase (EC 1.13.11.74): 2-aminophenol + O2 = 2-aminomuconate 6-semialdehyde
   note: natural substrates
   ids: KEGG R05405; MetaCyc RXN-8818; SABIO-RK 5011; BRENDA BR50513
- aspartate transaminase (EC 2.6.1.1) [Homo sapiens GOT1L1, GOT1, GOT2; Mus musculus Got1l1, Got1, Got2; Saccharomyces cerevisiae S288C AAT2, AAT1; Escherichia coli K-12 aspC; Arabidopsis thaliana ASP1, ASP2, ASP3, ASP4, ASP5, PAT; Bacillus subtilis subsp. subtilis str. 168 aspB, yhdR]; 4-aminobutyrate-2-oxoglutarate transaminase (EC 2.6.1.19) [Homo sapiens ABAT; Mus musculus Abat; Saccharomyces cerevisiae S288C UGA1; Escherichia coli K-12 gabT, puuE; Bacillus subtilis subsp. subtilis str. 168 gabT]; alanine transaminase (EC 2.6.1.2) [Homo sapiens GPT, GPT2; Mus musculus Gpt, Gpt2; Saccharomyces cerevisiae S288C ALT1; Escherichia coli K-12 alaA, alaC; Arabidopsis thaliana ALAAT1, ALAAT2, GGAT1, GGAT2]; 2-aminoadipate transaminase (EC 2.6.1.39) [Homo sapiens AADAT; Mus musculus Aadat; Saccharomyces cerevisiae S288C ARO8]; branched-chain-amino-acid transaminase (EC 2.6.1.42) [Homo sapiens BCAT1, BCAT2; Mus musculus Bcat1, Bcat2; Saccharomyces cerevisiae S288C BAT1, BAT2; Escherichia coli K-12 ilvE; Arabidopsis thaliana BCAT1, BCAT2, BCAT3, BCAT5, BCAT6; Bacillus subtilis subsp. subtilis str. 168 ilvE, ilvK]; tyrosine transaminase (EC 2.6.1.5) [Homo sapiens TAT; Mus musculus Tat; Arabidopsis thaliana ISS1, TAT]; aromatic-amino-acid transaminase (EC 2.6.1.57) [Saccharomyces cerevisiae S288C ARO8, ARO9; Escherichia coli K-12 tyrB]; cysteine-conjugate transaminase (EC 2.6.1.75); aspartate-prephenate aminotransferase (EC 2.6.1.78) [Arabidopsis thaliana PAT]; glutamate-prephenate aminotransferase (EC 2.6.1.79) [Arabidopsis thaliana PAT]: L-aspartate + 2-oxoglutarate = oxaloacetate + L-glutamate
   note: natural substrates
   ids: KEGG R00355; MetaCyc ASPAMINOTRANS-RXN,RXN-13697; SABIO-RK 825; BRENDA BR47671,BS377429
- aspartate kinase (EC 2.7.2.4) [Saccharomyces cerevisiae S288C HOM3; Escherichia coli K-12 thrA, metL, lysC; Arabidopsis thaliana AK1, AK2, AK3, AKHSDH1, AKHSDH2; Bacillus subtilis subsp. subtilis str. 168 dapG, lysC, yclM]: ATP + L-aspartate = ADP + 4-phospho-L-aspartate
   note: natural substrates
   ids: KEGG R00480; MetaCyc ASPARTATEKIN-RXN; SABIO-RK 912; BRENDA BR47827
- carbamoyl-phosphate synthase (ammonia) (EC 6.3.4.16) [Homo sapiens CPS1, CAD; Mus musculus Cps1, Cad; Saccharomyces cerevisiae S288C CPA2, URA2; Escherichia coli K-12 carB; Arabidopsis thaliana CARB; Bacillus subtilis subsp. subtilis str. 168 pyrAB, carB]; carbamoyl-phosphate synthase (glutamine-hydrolysing) (EC 6.3.5.5) [Homo sapiens CAD; Mus musculus Cad; Saccharomyces cerevisiae S288C CPA1, CPA2, URA2; Escherichia coli K-12 carA, carB; Arabidopsis thaliana CARA, CARB; Bacillus subtilis subsp. subtilis str. 168 pyrAA, pyrAB, carA, carB]: 2 ATP + Ammonia + CO2 + H2O <=> 2 ADP + Orthophosphate + Carbamoyl phosphate
   note: natural substrates
   ids: KEGG R00149; SABIO-RK 715; BRENDA BS369145
- ammonia monooxygenase (EC 1.14.99.39): Ammonia + Oxygen + Ubiquinol <=> Hydroxylamine + H2O + Ubiquinone
   note: natural substrates
   ids: KEGG R00148
- aldehyde oxidase (EC 1.2.3.1) [Homo sapiens AOX1; Mus musculus Aox1, Aox2, Aox3, Aox4; Arabidopsis thaliana AAO4, GLOX1]: 2,5-Dihydroxybenzoate + Hydrogen peroxide <=> Gentisate aldehyde + Oxygen + H2O
   note: natural substrates
   ids: KEGG R02657
- fructose-bisphosphate aldolase (EC 4.1.2.13) [Homo sapiens ALDOA, ALDOB, ALDOC; Mus musculus Aldoa, Aldob, Aldoc; Saccharomyces cerevisiae S288C FBA1; Escherichia coli K-12 fbaB, fbaA; Arabidopsis thaliana FBA4, FBA5, FBA6, FBA7, FBA8, FBA1, FBA2, FBA3; Bacillus subtilis subsp. subtilis str. 168 fbaA]: D-Fructose 1-phosphate = Glycerone phosphate + D-glyceraldehyde
   note: natural substrates
   ids: KEGG R02568; MetaCyc RXN-8631; SABIO-RK 274; BRENDA BS1653
- L-rhamnonate dehydratase (EC 4.2.1.90) [Escherichia coli K-12 rhmD]: L-rhamnonate = 2-dehydro-3-deoxy-L-rhamnonate + H2O
   note: natural substrates
   ids: KEGG R03774; MetaCyc L-RHAMNONATE-DEHYDRATASE-RXN; BRENDA BR48339
-  (EC 3.1.1); carboxylesterase (EC 3.1.1.1) [Homo sapiens CES1, CES2, CES3, CES5A, OVCA2; Mus musculus Ces1c, Ces1d, Ces1e, Ces1f, Ces1, Ces3a, Ces3b, Ces5a, Ovca2; Escherichia coli K-12 frsA; Arabidopsis thaliana CXE11, CXE12, CXE13, CXE16, CXE17, CXE18, CXE1, CXE20, CXE2, CXE3, CXE4, CXE5; Bacillus subtilis subsp. subtilis str. 168 est, nap, ybfK]; arylesterase (EC 3.1.1.2) [Homo sapiens PON1, PON2, PON3; Mus musculus Pon1, Pon2, Pon3; Escherichia coli K-12 tesA]: 4-hydroxyphenyl acetate + H2O = 4-hydroxyphenol + acetate
   note: natural substrates
   ids: KEGG R06893; MetaCyc RXN-13126; BRENDA BS429756
- phosphoglycerate dehydrogenase (EC 1.1.1.95) [Homo sapiens PHGDH; Mus musculus Phgdh; Saccharomyces cerevisiae S288C SER33, SER3; Escherichia coli K-12 serA; Arabidopsis thaliana PGDH1, PGDH2, PGDH3; Bacillus subtilis subsp. subtilis str. 168 serA]: 3-phospho-D-glycerate + NAD+ = 3-phosphooxypyruvate + NADH + H+
   note: natural substrates
   ids: KEGG R01513; MetaCyc PGLYCDEHYDROG-RXN; SABIO-RK 1684,8970; BRENDA BR29351,BS188712
- ribulose-bisphosphate carboxylase (EC 4.1.1.39) [Arabidopsis thaliana rbcL]: 2 3-phospho-D-glycerate + 2 H+ = D-ribulose 1,5-bisphosphate + CO2 + H2O
   note: multi-step reaction (isomerization, carboxylation, hydration and cleavage); natural substrates, multi-step reaction
   ids: KEGG R00024; MetaCyc RIBULOSE-BISPHOSPHATE-CARBOXYLASE-RXN; SABIO-RK 9130; BRENDA BR297
- phosphoglycerate kinase (GTP) (EC 2.7.2.10); phosphoglycerate kinase (EC 2.7.2.3) [Homo sapiens PGK1, PGK2; Mus musculus Pgk1, Pgk2; Saccharomyces cerevisiae S288C PGK1; Escherichia coli K-12 pgk; Arabidopsis thaliana PGK1, At1g56190, PGK3; Bacillus subtilis subsp. subtilis str. 168 pgk]: ATP + 3-phospho-D-glycerate = ADP + 3-phospho-D-glyceroyl phosphate
   note: natural substrates
   ids: KEGG R01512; MetaCyc PHOSGLYPHOS-RXN; SABIO-RK 6,7644; BRENDA BR47826,BS422744
- no enzyme assigned: 3,5-Dibromo-4-hydroxybenzoate <=> 2,6-Dibromophenol
   note: unclear reaction; natural substrates
   ids: KEGG R07783
- methylumbelliferyl-acetate deacetylase (EC 3.1.1.56) [Homo sapiens CES1, CES2, ESD]; S-formylglutathione hydrolase (EC 3.1.2.12) [Homo sapiens ESD; Mus musculus Esd; Saccharomyces cerevisiae S288C YJL068C; Escherichia coli K-12 frmB, yeiG; Arabidopsis thaliana SFGH]; hydroxyacylglutathione hydrolase (EC 3.1.2.6) [Homo sapiens HAGH; Mus musculus Hagh; Saccharomyces cerevisiae S288C GLO2, GLO4; Escherichia coli K-12 gloC, gloB; Arabidopsis thaliana GLX2-2, GLX2-4, GLX2-1, At2g31350]: S-formylglutathione + H2O = glutathione + formate
   note: natural substrates
   ids: KEGG R00527; MetaCyc S-FORMYLGLUTATHIONE-HYDROLASE-RXN; SABIO-RK 945; BRENDA BR10672
- 3-(cis-5,6-dihydroxycyclohexa-1,3-dien-1-yl)propanoate dehydrogenase (EC 1.3.1.87) [Escherichia coli K-12 hcaB]: 3-(cis-5,6-dihydroxycyclohexa-1,3-dien-1-yl)propanoate + NAD+ = 3-(2,3-dihydroxyphenyl)propanoate + NADH + H+
   note: natural substrates
   ids: KEGG R06784; MetaCyc PHENPRODIOLDEHYDROG-RXN; BRENDA BR49569
- Arylacetonitrilase (EC 3.5.5.5); Aliphatic nitrilase (EC 3.5.5.7); nitrile hydratase (EC 4.2.1.84); nitrilase (EC 3.5.5.1) [Arabidopsis thaliana NIT1, NIT2, NIT3, NIT4]: Phenylacetonitrile + 2 H2O <=> Phenylacetic acid + Ammonia
   note: natural substrates
   ids: KEGG R07855; BRENDA BS18093
- nitrile hydratase (EC 4.2.1.84): phenylacetonitrile + H2O = phenylacetamide
   note: natural substrates
   ids: KEGG R07854; BRENDA BS382549
-  (EC 1.13.12);  (EC 1.14.13); 7-methylxanthine demethylase (EC 1.14.13.128): 1,3,7-trimethylxanthine + O2 + NADPH + H+ = 1,3-dimethylxanthine + formaldehyde + NADP+ + H2O
   note: caffeine demethylase; natural substrates
   ids: KEGG R07972; MetaCyc RXN-22517; BRENDA BS417831
- 7-methylxanthine demethylase (EC 1.14.13.128); methylxanthine N3-demethylase (EC 1.14.13.179); unspecific monooxygenase (EC 1.14.14.1) [Homo sapiens CYP1A1, CYP1A2, CYP1B1, CYP26C1, CYP2A7, CYP2A13, CYP2C8, CYP2C9, CYP2C18, CYP2C19, CYP2D7, CYP2E1; Mus musculus Cyp1a1, Cyp1a2, Cyp1b1, Cyp2c37, Cyp2c38, Cyp2c39, Cyp2c54, Cyp2c55, Cyp26c1, Cyp2a4, Cyp2a5, Cyp2a12; Arabidopsis thaliana CYP86A2, CYP86A4, CYP86A7, CYP86A8; Bacillus subtilis subsp. subtilis str. 168 cypB, cypD]: 1,3,7-trimethylxanthine + O2 + NADPH + H+ = 1,7-dimethylxanthine + formaldehyde + NADP+ + H2O
   note: CYP1A2; natural substrates
   ids: KEGG R07939; MetaCyc RXN-13106; BRENDA BS417832
- precorrin-2 dehydrogenase (EC 1.3.1.76) [Saccharomyces cerevisiae S288C MET8; Escherichia coli K-12 cysG; Bacillus subtilis subsp. subtilis str. 168 sirC]: precorrin-2 + NAD+ = sirohydrochlorin + NADH + H+
   note: multifunctional enzyme: siroheme synthase: precorrin-2 dehydrogenase (R03194+R03947+R02864)   following after R03194, subsequently R02864; natural substrates
   ids: KEGG R03947; MetaCyc DIMETHUROPORDEHYDROG-RXN; BRENDA BR47985
-  (EC 1.14): 1-Methoxypyrene + Oxygen <=> 1-Methoxypyrene-6,7-oxide + H2O
   note: 1-methoxypyrene 6,7-monooxygenase; natural substrates
   ids: KEGG R09178
- ribulose-phosphate 3-epimerase (EC 5.1.3.1) [Homo sapiens RPEL1, RPE; Mus musculus Rpe; Saccharomyces cerevisiae S288C RPE1; Escherichia coli K-12 rpe; Arabidopsis thaliana RPE; Bacillus subtilis subsp. subtilis str. 168 rpe]; D-erythrulose 4-phosphate isomerase (EC 5.3.1.34): D-ribulose 5-phosphate = D-xylulose 5-phosphate
   note: natural substrates
   ids: KEGG R01529; MetaCyc RIBULP3EPIM-RXN; SABIO-RK 62; BRENDA BR184
- phosphoribulokinase (EC 2.7.1.19) [Escherichia coli K-12 prkB; Arabidopsis thaliana At1g32060]: ATP + D-ribulose 5-phosphate = ADP + D-ribulose 1,5-bisphosphate
   note: natural substrates
   ids: KEGG R01523; MetaCyc PHOSPHORIBULOKINASE-RXN; SABIO-RK 1692; BRENDA BR47758
- fructose-6-phosphate phosphoketolase (EC 4.1.2.22): D-Fructose 6-phosphate + phosphate = acetyl phosphate + D-erythrose 4-phosphate + H2O
   note: natural substrates
   ids: KEGG R00761; MetaCyc FRUCTOSE-6-PHOSPHATE-PHOSPHOKETOLASE-RXN; SABIO-RK 36; BRENDA BR354,BS416819
- 6-phosphofructokinase (EC 2.7.1.11) [Homo sapiens PFKL, PFKM, PFKP; Mus musculus Pfkl, Pfkm, Pfkp; Saccharomyces cerevisiae S288C PFK1, PFK2; Escherichia coli K-12 pfkA, pfkB; Arabidopsis thaliana PFK1, PFK2, PFK3, PFK4, PFK5, PFK6, PFK7; Bacillus subtilis subsp. subtilis str. 168 pfkA]; ADP-specific phosphofructokinase (EC 2.7.1.146): ADP + D-fructose 6-phosphate = AMP + D-fructose 1,6-bisphosphate
   note: natural substrates
   ids: KEGG R05805,R09084; MetaCyc R302-RXN; BRENDA BR37044
- diphosphate-fructose-6-phosphate 1-phosphotransferase (EC 2.7.1.90) [Arabidopsis thaliana PFP-BETA1, PFP-BETA2]: diphosphate + D-fructose 6-phosphate = phosphate + D-fructose 1,6-bisphosphate
   note: natural substrates
   ids: KEGG R00764,R02073; MetaCyc 2.7.1.90-RXN; SABIO-RK 1119,14403,32; BRENDA BR47815
-  (EC 1.13.11); biphenyl-2,3-diol 1,2-dioxygenase (EC 1.13.11.39): 2'-aminobiphenyl-2,3-diol + O2 = (2E,4E)-6-(2-aminophenyl)-2-hydroxy-6-oxohexa-2,4-dienoate + H+
   note: 2'-aminobiphenyl-2,3-diol 1,2-dioxygenase; natural substrates
   ids: KEGG R05415; MetaCyc RXN-11542; BRENDA BS422327
- methylxanthine N3-demethylase (EC 1.14.13.179): theobromine + O2 + NADPH + H+ = 7-methylxanthine + NADP+ + H2O + formaldehyde
   note: natural substrates
   ids: KEGG R07962; MetaCyc RXN-11516; BRENDA BR50580
- 7-methylxanthine demethylase (EC 1.14.13.128); methylxanthine N3-demethylase (EC 1.14.13.179): theobromine + O2 + NADH + H+ = 7-methylxanthine + NAD+ + H2O + formaldehyde
   note: natural substrates
   ids: KEGG R07961; MetaCyc RXN-11516_WOP; BRENDA BR50580_WOP
-  (EC 1.13.12); 7-methylxanthine demethylase (EC 1.14.13.128): theobromine + O2 + NADH + H+ = 3-methylxanthine + NAD+ + H2O + formaldehyde
   note: theobromine demethylase; natural substrates
   ids: KEGG R07963; BRENDA BS412968
- 7-methylxanthine demethylase (EC 1.14.13.128);  (EC 1.13.12): Theobromine + NADPH + H+ + Oxygen <=> 3-Methylxanthine + NADP+ + Formaldehyde + H2O
   note: theobromine demethylase; natural substrates
   ids: KEGG R07964; BRENDA BS418269
- methylxanthine N1-demethylase (EC 1.14.13.178): theophylline + O2 + NADPH + H+ = 3-methylxanthine + NADP+ + H2O + formaldehyde
   note: natural substrates
   ids: KEGG R07974; MetaCyc RXN-13108; BRENDA BR50578
- 7-methylxanthine demethylase (EC 1.14.13.128); methylxanthine N1-demethylase (EC 1.14.13.178): theophylline + O2 + NADH + H+ = 3-methylxanthine + NAD+ + H2O + formaldehyde
   note: natural substrates
   ids: KEGG R07973; MetaCyc RXN-13108_WOP; BRENDA BR50578_WOP
- 7-methylxanthine demethylase (EC 1.14.13.128); methylxanthine N3-demethylase (EC 1.14.13.179): theophylline + O2 + NADH + H+ = 1-methylxanthine + NAD+ + H2O + formaldehyde
   note: natural substrates
   ids: KEGG R07975; MetaCyc RXN-13110_WOP; BRENDA BS412972
- methylxanthine N3-demethylase (EC 1.14.13.179): Theophylline + NADPH + H+ + Oxygen <=> 1-Methylxanthine + NADP+ + Formaldehyde + H2O
   note: natural substrates
   ids: KEGG R07976; MetaCyc RXN-13110
- 3-carboxyethylcatechol 2,3-dioxygenase (EC 1.13.11.16) [Escherichia coli K-12 mhpB]: (2E)-3-(2,3-dihydroxyphenyl)prop-2-enoate + O2 = (2Z,4E,7E)-2-hydroxy-6-oxonona-2,4,7-triene-1,9-dioate
   note: natural substrates
   ids: KEGG R06788; MetaCyc RXN-12073; SABIO-RK 6363; BRENDA BR49797
- 4-oxalomesaconate tautomerase (EC 5.3.2.8): (1E)-4-oxobut-1-ene-1,2,4-tricarboxylate = (1E,3E)-4-hydroxybuta-1,3-diene-1,2,4-tricarboxylate
   note: natural substrates
   ids: KEGG R07839; MetaCyc RXN-9983; BRENDA BR49625
- 2,6-dihydroxypseudooxynicotine hydrolase (EC 3.7.1.19): 1-(2,6-dihydroxypyridin-3-yl)-4-(methylamino)butan-1-one + H2O = 2,6-dihydroxypyridine + 4-methylaminobutanoate
   note: natural substrates
   ids: KEGG R07515; MetaCyc R181-RXN; SABIO-RK 13043; BRENDA BR50199
- ureidoglycolate dehydrogenase (EC 1.1.1.154): (S)-ureidoglycolate + NADP+ = oxalureate + NADPH + H+
   note: NAD+ (see R02935); natural substrates
   ids: KEGG R02936; MetaCyc R165-RXN; BRENDA BR29219
- ureidoglycolate dehydrogenase (EC 1.1.1.154); ureidoglycolate dehydrogenase (NAD+) (EC 1.1.1.350) [Escherichia coli K-12 allD]: (S)-ureidoglycolate + NAD+ = oxalureate + NADH + H+
   note: NADP+ (see R02936); natural substrates
   ids: KEGG R02935; MetaCyc R165-RXN_WOP,RXN0-7024; BRENDA BR29219_WOP,BS450970
- ureidoglycolate amidohydrolase (EC 3.5.1.116) [Arabidopsis thaliana UAH]: (S)-ureidoglycolate + H2O = glyoxylate + 2 NH3 + CO2
   note: natural substrates
   ids: KEGG R00469; MetaCyc UREIDOGLYCOLATE-HYDROLASE-RXN; SABIO-RK 230; BRENDA BR29521,BS190021
- 7-methylxanthine demethylase (EC 1.14.13.128): 7-methylxanthine + O2 + NADPH + H+ = xanthine + NADP+ + H2O + formaldehyde
   note: natural substrates
   ids: KEGG R07966; MetaCyc RXN-11518; BRENDA BR49432
- 7-methylxanthine demethylase (EC 1.14.13.128): 7-methylxanthine + O2 + NADH + H+ = xanthine + NAD+ + H2O + formaldehyde
   note: natural substrates
   ids: KEGG R07965; MetaCyc RXN-11518_WOP; BRENDA BR49432_WOP
-  (EC 1.3.1); acrylyl-CoA reductase (NADPH) (EC 1.3.1.84) [Escherichia coli K-12 acuI]; acrylyl-CoA reductase (NADH) (EC 1.3.1.95): propanoyl-CoA + NADP+ = acryloyl-CoA + NADPH + H+
   note: natural substrates
   ids: KEGG R00919; MetaCyc RXN-9087; SABIO-RK 1239; BRENDA BR49115
- glutamine-pyruvate transaminase (EC 2.6.1.15); glycine-oxaloacetate transaminase (EC 2.6.1.35); glycine transaminase (EC 2.6.1.4) [Homo sapiens AADAT; Mus musculus Aadat; Arabidopsis thaliana GGAT1, GGAT2]; alanine-glyoxylate transaminase (EC 2.6.1.44) [Homo sapiens AGXT, AGXT2; Mus musculus Agxt, Agxt2; Saccharomyces cerevisiae S288C AGX1; Arabidopsis thaliana AGT2, AGT3, At3g08860, GGAT1, GGAT2, AGT1]; serine-glyoxylate transaminase (EC 2.6.1.45) [Arabidopsis thaliana AGT1]; serine-pyruvate transaminase (EC 2.6.1.51) [Homo sapiens AGXT; Mus musculus Agxt; Arabidopsis thaliana AGT1]; aromatic-amino-acid-glyoxylate transaminase (EC 2.6.1.60): L-serine + glyoxylate = 3-hydroxypyruvate + glycine
   note: natural substrates
   ids: KEGG R00588; MetaCyc SERINE--GLYOXYLATE-AMINOTRANSFERASE-RXN,SERINE-GLYOXYLATE-AMINOTRANSFERASE-RXN; SABIO-RK 987; BRENDA BR47394
- 2-methylfumaryl-CoA isomerase (EC 5.4.1.3): 2-methylfumaryl-CoA = 3-methylfumaryl-CoA
   note: natural substrates
   ids: KEGG R09283; MetaCyc RXN-13230; BRENDA BR51008
- 5-deoxy-glucuronate isomerase (EC 5.3.1.30) [Bacillus subtilis subsp. subtilis str. 168 iolB]: 5-deoxy-D-glucuronate = 5-dehydro-2-deoxy-D-gluconate
   note: natural substrates
   ids: KEGG R08503; MetaCyc RXN-14150; BRENDA BR51006
- succinate-semialdehyde dehydrogenase [NAD(P)+] (EC 1.2.1.16) [Saccharomyces cerevisiae S288C UGA2; Escherichia coli K-12 sad]; succinate-semialdehyde dehydrogenase (NAD+) (EC 1.2.1.24) [Homo sapiens ALDH2, ALDH5A1; Mus musculus Aldh2, Aldh5a1; Escherichia coli K-12 puuC; Arabidopsis thaliana ALDH5F1]; 2,5-dioxovalerate dehydrogenase (EC 1.2.1.26) [Bacillus subtilis subsp. subtilis str. 168 gucD]; succinate-semialdehyde dehydrogenase (NADP+) (EC 1.2.1.79) [Escherichia coli K-12 gabD; Bacillus subtilis subsp. subtilis str. 168 gabD]; aldose reductase (EC 1.1.1.21) [Homo sapiens AKR1B1; Mus musculus Akr1b7, Akr1b8, Akr1b1; Saccharomyces cerevisiae S288C GRE3]: succinate semialdehyde + NADP+ + H2O = succinate + NADPH + H+
   note: NADH (see R00713); natural substrates
   ids: KEGG R00714; MetaCyc RXN0-5293,SUCCSEMIALDDEHYDROG-RXN; SABIO-RK 1086; BRENDA BR29388
- succinate-semialdehyde dehydrogenase [NAD(P)+] (EC 1.2.1.16) [Saccharomyces cerevisiae S288C UGA2; Escherichia coli K-12 sad]; aminobutyraldehyde dehydrogenase (EC 1.2.1.19) [Homo sapiens ALDH1A1, ALDH9A1, ALDH2; Mus musculus Aldh1a1, Aldh9a1, Aldh2; Escherichia coli K-12 patD, puuC; Arabidopsis thaliana ALDH10A8, ALDH10A9]; glycolaldehyde dehydrogenase (EC 1.2.1.21) [Escherichia coli K-12 aldA]; succinate-semialdehyde dehydrogenase (NAD+) (EC 1.2.1.24) [Homo sapiens ALDH2, ALDH5A1; Mus musculus Aldh2, Aldh5a1; Escherichia coli K-12 puuC; Arabidopsis thaliana ALDH5F1]; 2,5-dioxovalerate dehydrogenase (EC 1.2.1.26) [Bacillus subtilis subsp. subtilis str. 168 gucD]; aldehyde dehydrogenase (NAD+) (EC 1.2.1.3) [Homo sapiens ALDH1A1, ALDH1B1, ALDH3A2, ALDH3B2, ALDH7A1, ALDH9A1, ALDH2; Mus musculus Aldh1a1, Aldh1a7, Aldh1b1, Aldh3a2, Aldh3b2, Aldh3b3, Aldh7a1, Aldh9a1, Aldh2; Saccharomyces cerevisiae S288C ALD2, ALD3, HFD1; Arabidopsis thaliana ALDH22A1, ALDH2B4, ALDH2B7, ALDH2C4, ALDH3F1, ALDH3H1, ALDH3I1, ALDH7B4; Bacillus subtilis subsp. subtilis str. 168 ywdH, aldX, dhaS, aldY]; succinate-semialdehyde dehydrogenase (NADP+) (EC 1.2.1.79) [Escherichia coli K-12 gabD; Bacillus subtilis subsp. subtilis str. 168 gabD]; L-glutamate gamma-semialdehyde dehydrogenase (EC 1.2.1.88) [Homo sapiens ALDH4A1; Mus musculus Aldh4a1; Saccharomyces cerevisiae S288C PUT2; Escherichia coli K-12 putA; Arabidopsis thaliana ALDH12A1; Bacillus subtilis subsp. subtilis str. 168 putC, rocA]: succinate semialdehyde + NAD+ + H2O = succinate + NADH + H+
   note: NADP+ (ec 1.2.1.16, see R00714); natural substrates
   ids: KEGG R00713; MetaCyc RXN0-5293_WOP,SUCCINATE-SEMIALDEHYDE-DEHYDROGENASE-RXN; SABIO-RK 1085; BRENDA BR29388_WOP
- malonyl-CoA reductase (malonate semialdehyde-forming) (EC 1.2.1.75); succinate-semialdehyde dehydrogenase (acylating) (EC 1.2.1.76): succinate semialdehyde + CoA + NADP+ = succinyl-CoA + NADPH + H+
   note: natural substrates
   ids: KEGG R09280; MetaCyc RXN-8891; BRENDA BR49114
- 4-methyl-5-nitrocatechol 5-monooxygenase (EC 1.14.13.210): 4-methyl-5-nitrocatechol + NADPH + H+ + O2 = 2-hydroxy-5-methylquinone + nitrite + NADP+ + H2O
   note: NADH (see R11150); natural substrates
   ids: KEGG R09234; MetaCyc RXN-8821; BRENDA BR51570
- nitrate reductase (NADH) (EC 1.7.1.1) [Arabidopsis thaliana NIA1, NIA2]; Nitrate reductase [NAD(P)H] (EC 1.7.1.2); nitrate reductase (NADPH) (EC 1.7.1.3): nitrite + NADP+ + H2O = nitrate + NADPH + H+
   note: NAD+ (ec 1.7.1.2, see R00794); natural substrates
   ids: KEGG R00796; MetaCyc NITRATE-REDUCTASE-NADPH-RXN,NITRATE-REDUCTASE-NADPORNOPH-RXN; BRENDA BR22625
- xanthine oxidase (EC 1.17.3.2) [Homo sapiens XDH; Mus musculus Xdh]; nitrate reductase (NADH) (EC 1.7.1.1) [Arabidopsis thaliana NIA1, NIA2]; Nitrate reductase [NAD(P)H] (EC 1.7.1.2); nitrate reductase (NADPH) (EC 1.7.1.3): nitrite + NAD+ + H2O = nitrate + NADH + H+
   note: NADP+ (ec 1.7.1.2, see R00796); natural substrates
   ids: KEGG R00794; MetaCyc NITRATE-REDUCTASE-NADH-RXN,NITRATE-REDUCTASE-NADPORNOPH-RXN_WOP; BRENDA BR22625_WOP
- ferredoxin-nitrate reductase (EC 1.7.7.2): nitrite + H2O + oxidized ferredoxin = nitrate + reduced ferredoxin + 2 H+
   note: natural substrates, generic, protein
   ids: KEGG R00791; MetaCyc 1.7.7.2-RXN; BRENDA BR40549
-  (EC 1.7.1): 2-Amino-4-nitrotoluene + 3 NADH + 3 H+ <=> 2,4-Diaminotoluene + 3 NAD+ + 2 H2O
   note: NADH nitroreductase; natural substrates
   ids: KEGG R09230
-  (EC 1.7.1): 2-Amino-4-nitrotoluene + 3 NADPH + 3 H+ <=> 2,4-Diaminotoluene + 3 NADP+ + 2 H2O
   note: NADPH nitroreductase; natural substrates
   ids: KEGG R09240
-  (EC 1.7.1): 4-Amino-2-nitrotoluene + 3 NADH + 3 H+ <=> 2,4-Diaminotoluene + 3 NAD+ + 2 H2O
   note: NADH nitroreductase; natural substrates
   ids: KEGG R09235
-  (EC 1.7.1): 4-Amino-2-nitrotoluene + 3 NADPH + 3 H+ <=> 2,4-Diaminotoluene + 3 NADP+ + 2 H2O
   note: NADPH nitroreductase; natural substrates
   ids: KEGG R09243
- catechol 1,2-dioxygenase (EC 1.13.11.1); hydroxyquinol 1,2-dioxygenase (EC 1.13.11.37); hydroquinone 1,2-dioxygenase (EC 1.13.11.66): hydroxyquinol + O2 = maleylacetate
   note: multi-step reaction (see R04061+R03892); natural substrates, multi-step reaction
   ids: KEGG R03891; MetaCyc RXN-10137; SABIO-RK 3637; BRENDA BR40473
- melamine deaminase (EC 3.5.4.45); atrazine chlorohydrolase (EC 3.8.1.8): ammeline + H2O = ammelide + NH3
   note: ammeline aminohydrolase, TrzB; natural substrates
   ids: KEGG R06969; MetaCyc RXN-8016; BRENDA BR51993
- no enzyme assigned; nitrobenzene nitroreductase (EC 1.7.1.16): nitrosobenzene + NADP+ + H2O = nitrobenzene + NADPH + H+
   note: nitrobenzene nitroreductase, nbzA   the second step of two-step reaction (see R11744, R05400+R05401); natural substrates
   ids: KEGG R05401; MetaCyc RXN-18436; BRENDA BR52029
- no enzyme assigned; aryl-alcohol dehydrogenase (EC 1.1.1.90) [Homo sapiens ADH1B, ADH1C];  (EC 1.1.1.M33); (S)-limonene 6-monooxygenase (EC 1.14.14.51) [Homo sapiens CYP2C9, CYP2C19]: 4-isopropylbenzyl alcohol + NAD+ = 4-isopropylbenzaldehyde + NADH
   note: This is a specific substrate reaction of EC 1.1.1.90.; natural substrates
   ids: KEGG R05232; MetaCyc RXN-662; BRENDA BS257282
- aldose reductase (EC 1.1.1.21) [Homo sapiens AKR1B1; Mus musculus Akr1b7, Akr1b8, Akr1b1; Saccharomyces cerevisiae S288C GRE3]; aryl-alcohol dehydrogenase (EC 1.1.1.90) [Homo sapiens ADH1B, ADH1C]: 4-methylbenzyl alcohol + NAD+ = 4-methylbenzaldehyde + NADH + H+
   note: natural substrates
   ids: KEGG R05282; MetaCyc RXN-8581; SABIO-RK 4891; BRENDA BS257262
- aldose reductase (EC 1.1.1.21) [Homo sapiens AKR1B1; Mus musculus Akr1b7, Akr1b8, Akr1b1; Saccharomyces cerevisiae S288C GRE3]; aryl-alcohol dehydrogenase (EC 1.1.1.90) [Homo sapiens ADH1B, ADH1C]: 3-methylbenzyl alcohol + NAD+ = 3-methylbenzaldehyde + NADH + H+
   note: natural substrates
   ids: KEGG R05347; MetaCyc RXN-8580; SABIO-RK 4953; BRENDA BS257263
- aryl-alcohol dehydrogenase (EC 1.1.1.90) [Homo sapiens ADH1B, ADH1C]: 2-methylbenzyl alcohol + NAD+ = 2-methylbenzaldehyde + NADH + H+
   note: natural substrates
   ids: KEGG R05348; BRENDA BS257261
- tetrachlorohydroquinone reductive dehalogenase (EC 1.21.4.5): 2,6-dichlorohydroquinone + Cl- + glutathione disulfide = 2,3,6-trichlorohydroquinone + 2 glutathione
   note: tetrachloro-p-hyrodoquinone reductive dehalogenase, PcpC; natural substrates
   ids: KEGG R05403; MetaCyc TECH2REDHAL-RXN; BRENDA BR52571
- tetrachlorohydroquinone reductive dehalogenase (EC 1.21.4.5): 2,3,6-trichlorohydroquinone + Cl- + glutathione disulfide = 2,3,5,6-tetrachlorohydroquinone + 2 glutathione
   note: tetrachloro-p-hyrodoquinone reductive dehalogenase, PcpC; natural substrates
   ids: KEGG R05402; MetaCyc TECH1REDHAL-RXN; BRENDA BR52572
- benzoate 1,2-dioxygenase (EC 1.14.12.10): benzoate + NADH + H+ + O2 = (1R,6S)-1,6-dihydroxycyclohexa-2,4-diene-1-carboxylate + NAD+
   note: BenA,BenB,BenC; natural substrates
   ids: KEGG R05621,R07188; MetaCyc BENZOATE-12-DIOXYGENASE-RXN; BRENDA BR37112,BS260922,BS398823
- medium-chain acyl-CoA ligase (EC 6.2.1.2) [Homo sapiens ACSM2A, ACSM2B, ACSF2, ACSL3, ACSL6, ACSM1, ACSM3, ACSM4, ACSM5, ACSM6; Mus musculus Acsf2, Acsl3, Acsl6, Acsm1, Acsm2, Acsm3, Acsm4, Acsm5; Arabidopsis thaliana AAE11, AAE7]; benzoate-CoA ligase (EC 6.2.1.25) [Homo sapiens ACSM2A, ACSM2B, ACSM1; Mus musculus Acsm1, Acsm2; Arabidopsis thaliana AAE20]; anthranilate-CoA ligase (EC 6.2.1.32); 4-chlorobenzoate-CoA ligase (EC 6.2.1.33): ATP + benzoate + CoA = AMP + diphosphate + benzoyl-CoA
   note: natural substrates
   ids: KEGG R01422; MetaCyc BENZOATE--COA-LIGASE-RXN; SABIO-RK 1609; BRENDA BR77
- no enzyme assigned: Benzoate <=> 3-Hydroxybenzoate
   note: oxidoreduction   incomplete reaction; natural substrates
   ids: KEGG R01427
- benzoate 1,2-dioxygenase (EC 1.14.12.10): Benzoate + NADPH + H+ + Oxygen <=> (1R,6S)-1,6-Dihydroxycyclohexa-2,4-diene-1-carboxylate + NADP+
   note: BenA,BenB,BenC; natural substrates
   ids: KEGG R05622
- propionate CoA-transferase (EC 2.8.3.1): Lactoyl-CoA + Acetate <=> (S)-Lactate + Acetyl-CoA
   note: propionate CoA-transferase; natural substrates
   ids: KEGG R05508; MetaCyc RXN-15724
- 3-oxoacyl-[acyl-carrier-protein] reductase (EC 1.1.1.100) [Homo sapiens CBR4, FASN; Mus musculus Cbr4, Fasn; Saccharomyces cerevisiae S288C OAR1, FAS2; Escherichia coli K-12 fabG; Arabidopsis thaliana At1g24360; Bacillus subtilis subsp. subtilis str. 168 fabG]; 3-hydroxybutyryl-CoA dehydrogenase (EC 1.1.1.157) [Bacillus subtilis subsp. subtilis str. 168 mmgB]; acetoacetyl-CoA reductase (EC 1.1.1.36): acetoacetyl-CoA + NADPH + H+ = (3R)-3-hydroxybutyryl-CoA + NADP+
   note: natural substrates
   ids: KEGG R01977,R05576; MetaCyc RXN-5901; SABIO-RK 5178; BRENDA BS188074,BS383049
- aminobutyraldehyde dehydrogenase (EC 1.2.1.19) [Homo sapiens ALDH1A1, ALDH9A1, ALDH2; Mus musculus Aldh1a1, Aldh9a1, Aldh2; Escherichia coli K-12 patD, puuC; Arabidopsis thaliana ALDH10A8, ALDH10A9]; glycolaldehyde dehydrogenase (EC 1.2.1.21) [Escherichia coli K-12 aldA]; lactaldehyde dehydrogenase (EC 1.2.1.22) [Escherichia coli K-12 aldA]; succinate-semialdehyde dehydrogenase (NAD+) (EC 1.2.1.24) [Homo sapiens ALDH2, ALDH5A1; Mus musculus Aldh2, Aldh5a1; Escherichia coli K-12 puuC; Arabidopsis thaliana ALDH5F1]; aldehyde dehydrogenase (NAD+) (EC 1.2.1.3) [Homo sapiens ALDH1A1, ALDH1B1, ALDH3A2, ALDH3B2, ALDH7A1, ALDH9A1, ALDH2; Mus musculus Aldh1a1, Aldh1a7, Aldh1b1, Aldh3a2, Aldh3b2, Aldh3b3, Aldh7a1, Aldh9a1, Aldh2; Saccharomyces cerevisiae S288C ALD2, ALD3, HFD1; Arabidopsis thaliana ALDH22A1, ALDH2B4, ALDH2B7, ALDH2C4, ALDH3F1, ALDH3H1, ALDH3I1, ALDH7B4; Bacillus subtilis subsp. subtilis str. 168 ywdH, aldX, dhaS, aldY]; aldehyde dehydrogenase (NADP+) (EC 1.2.1.4) [Saccharomyces cerevisiae S288C ALD5, ALD6; Escherichia coli K-12 aldB]; aldehyde dehydrogenase [NAD(P)+] (EC 1.2.1.5) [Homo sapiens ALDH3A1, ALDH3B1; Mus musculus Aldh3a1, Aldh3b1; Saccharomyces cerevisiae S288C ALD4]; fluoroacetaldehyde dehydrogenase (EC 1.2.1.69); betaine-aldehyde dehydrogenase (EC 1.2.1.8) [Homo sapiens ALDH7A1; Mus musculus Aldh7a1; Escherichia coli K-12 betA, betB; Arabidopsis thaliana ALDH10A8, ALDH10A9; Bacillus subtilis subsp. subtilis str. 168 gbsA]: glycolaldehyde + NAD+ + H2O = glycolate + NADH + H+
   note: natural substrates
   ids: KEGG R01333; MetaCyc GLYCOLALD-DEHYDROG-RXN; SABIO-RK 434; BRENDA BR36774

Pathway: Microbial metabolism in diverse environments (KEGG pathway; reactions matched in BKMS-react)